Transport systems of one family in the Transporter Classification Database (Auxiliary transport proteins).

Sodium channel ß1 (β-1, beta-1) subunit. This subunit can interact with and regulate the activity of the K+ channel, Kv10.1 of the KCNH family (TC# 1.A.1.2.17), as well as of Na+ channels (Kubota et al. 2017). Both beta1 and beta3 subunits regulate channel gating, expression, and pharmacology. Beta1 regulates NaV1.5 by modulating the 4th voltage-sensing domain, DIV-VSD, whereas beta3 alters channel kinetics mainly through the DIII-VSD interaction (Zhu et al. 2017). An SCN1B variant affects both cardiac-type (NaV1.5) and brain-type (NaV1.1) sodium currents and contributes to complex concomitant brain and cardiac disorders (Martinez-Moreno et al. 2020). Mice null for Scn1b, which encodes NaV beta1 and beta1b subunits, have defects in neuronal development and excitability, spontaneous generalized seizures, cardiac arrhythmias, and early mortality. A novel role of NaVβ3 in endothelial function and cell alignment as an actor in shear stress vasculoprotective intracellular pathway through autophagy modulation has been proposed (Réthoré et al. 2025).
Example: Navß1 (Navbeta1) of Homo sapiens (Q07699) [Vertebrate animals]
Protein: NP_001035241.1 - sodium channel subunit beta-3 precursor - Homo sapiens - 2 TMS

Sodium channel beta3 (ß3)-subunit (Morgan et al. 2000). It interacts with Na+ channel, Nav1.7 (Kanellopoulos et al. 2018) as well as Nav1.5. Gating control of the cardiac sodium channel Nav1.5 by its beta3-subunit involves distinct roles for a transmembrane glutamic acid and the extracellular domain (Salvage et al. 2019).
Example: ß3 from Homo sapiens (Q9NY72) [Vertebrate animals]
Protein: Scn3b (Q9JK00) - Sodium channel regulatory subunit beta-3 - Rattus norvegicus (Rat) - 2 TMS - Membrane / Single-pass type I membrane protein
PMIDs: 10688874, 11922146, 15489334, 11470829, 15178439

CMRF35-like molecule 8 isoform X3 of 285 aas and 2 TMSs, N- and C-terminal.
Example: CMRF35-like protein of Tachysurus fulvidraco (yellow catfish)
Protein: XP_047659179.1 - CMRF35-like molecule 8 isoform X3 - Tachysurus fulvidraco - 3 TMS

Na+ channel SCN5A (see 1.A.1.10.3) regulatory subunit of 218 aas and 2 TMSs, N- and C-terminal. It is a regulatory subunit of multiple voltage-gated sodium channel complexes that play important roles in excitable membranes in brain, heart and skeletal muscle. It enhances the presence of the pore-forming alpha subunit at the cell surface and modulates channel gating characteristics and the rate of channel inactivation. It modulates the activities of multiple pore-forming alpha subunits, such as SCN1A, SCN2A, SCN3A, SCN4A, SCN5A and SCN10A (the β1 and β1B subunits) may be targets to treat and understand arrhythmias (Williams et al. 2024). A rare noncoding enhancer variant in SCN5A contributes to a high prevalence of Brugada Syndrome (Walsh et al. 2025).
Example: SCN β1 subunit of Homo sapiens
Substrates: sodium(1+)
Protein: SCN1B (Q07699) - Sodium channel regulatory subunit beta-1 - Homo sapiens (Human) - 1 TMS - Perikaryon

Sodium channel β2 or β1B subunit of 215 aas and 1 or 2 TMSs, a large very hydrophobic TMS at the C-terminus, and possibly a much more hydrophilic TMS at the N-terminus. Distinctive biophysical properties of INa in atrial and ventricular myocytes can be attributed to inhomogeneous expression of NaVβ2 and NaVβ4 subunits, and atrial INa is more sensitive to inhibition by dronedarone (Chen et al. 2016). It is crucial for the assembly, expression, and functional modulation of the heterotrimeric complex of the sodium channel. The subunit beta-2 causes an increase in the plasma membrane surface area and in its folding into microvilli. It interacts with TNR and may play a crucial role in clustering and regulation of activity of sodium channels at nodes of Ranvier (Chen et al. 2016). The voltage-gated sodium (NaV) channel is critical for cardiomyocyte function since it is responsible for action potential initiation and its propagation throughout the cell. It consists of a protein complex made of a pore forming α subunit and associated β subunits, which regulate α subunit function and subcellular localization (Cortada et al. 2024).
Example: β2 from Homo sapiens (O60939) [Vertebrate animals]
Protein: SCN2B (O60939) - Sodium channel regulatory subunit beta-2 - Homo sapiens (Human) - 1 TMS - Membrane / Single-pass type I membrane protein
Structures: 5FDY, 5FEB, 6J8E, 6J8G, 6J8H, 6J8I, 6J8J, 6VRR
OMIM: 601327
PMIDs: 9295116, 9887383, 12975309, 15489334

Sodium channel β4 subunit. The beta4 cis dimer contributes to the trans homophilic interaction of beta4 in cell-cell adhesion, and may exhibit increased association with the alpha subunit (Shimizu et al. 2017). Thus, the cis dimerization of beta4 probably affects alpha-beta4 complex formation.
Example: β4 from Homo sapiens (Q8IWT1) [Vertebrate animals]
Protein: SCN4B (Q8IWT1) - Sodium channel regulatory subunit beta-4 - Homo sapiens (Human) - 2 TMS - Membrane / Single-pass type I membrane protein
Structures: 4MZ2, 4MZ3, 5XAW, 6VSV
OMIM: 608256, 611819
PMIDs: 12930796, 15489334, 17592081

Myelin protein zero-like protein 2 isoform X1 of 241 aas and 2 TMSs, N- and C-terminal.
Example: Myelin protein zero-like protein 2 of Perca fluviatilis (European perch)
Protein: XP_039634131.1 - myelin protein zero-like protein 2 isoform X1 - Perca fluviatilis - 1 TMS

Myelin protein PO. MPZ, of 248 aas and 2 TMSs. PMP22 (1.H.1.2.2) associates with MPZ via their transmembrane domains, and disrupting this interaction causes a loss-of-function phenotype similar to hereditary neuropathy associated with liability to pressure palsies (HNPP) (PMID: 38187781).
Example: MPZ of Homo sapiens
Protein: MPZ (P25189) - Myelin protein P0 - Homo sapiens (Human) - 2 TMS - Myelin membrane / Single-pass type I membrane protein

Immune-type receptor 4 of 280 aas and 2 TMSs.
Example: Immune-type receptor 4 of Ictalurus punctatus [Animals]
Protein: Q8UWK1 - Novel immune-type receptor 4 - Ictalurus punctatus (Channel catfish) - 2 TMS

Uncharacterized protein of 265 aas and 2 or 3 potential TMSs, one near the N-terminus, and one near the C-terminus. The protein shows two internal repeats, involving residues 54 - 110 and 186 - 249.
Example: UP of Danionella translucida
Protein: TRZ04253.1 - hypothetical protein DNTS_029937 - Danionella translucida

Uncharacterized protein of 259 aas and 2 TMSs.
Example: UP of Pangasianodon hypophthalmus (striped catfish)
Protein: XP_026803226.1 - uncharacterized protein LOC113547178 - Pangasianodon hypophthalmus - 1 TMS

Uncharacterized protein of 330 aas and 1 TMS near the C-terminus.
Example: UP of Xiphophorus couchianus (Monterrey platyfish)
Protein: XP_027863911.1 - uncharacterized protein LOC114138721 isoform X1 - Xiphophorus couchianus - 1 TMS

T cell receptor alpha chain of 258 aas and 2 TMSs, N- and C-terminal.
Example: T cell receptor α of Stegastes partitus (bicolor damselfish)
Protein: AAO89003 - AAO89003.1 T cell receptor alpha chain - Stegastes partitus - 1 TMS

Programmed cell death protein 1, PDCD1 or PD1, of 288 aas and one TMS at positions ~170 - 190. It is an inhibitory receptor on antigen activated T-cells that plays a critical role in induction and maintenance of immune tolerance to self (Fife and Pauken 2011) and delivers inhibitory signals upon binding to ligands CD274/PDCD1L1 and CD273/PDCD1LG2 (Fife and Pauken 2011). Following T-cell receptor (TCR) engagement, PDCD1 associates with CD3-TCR in the immunological synapse and directly inhibits T-cell activation. PD-1 is expressed on innate lymphoid-2 (ILC2) cells and plays a role in ani-tumor activities (Jacquelot et al. 2021). Novel O-linked glycosylations in the stalk region of the PD-1 protein have been identified (Tit-Oon et al. 2023). Integration of a PD1-CD28 chimera into TRuC-T cells improves effector function and resistance to exhaustion, and it prolongs persistence (McCarthy et al. 2023).
Example: PD1 of Homo sapiens
Protein: PDCD1 (Q15116) - Programmed cell death protein 1 - Homo sapiens (Human) - 1 TMS - Cell membrane / Single-pass type I membrane protein

This is The Na+ Channel Auxiliary Subunit β1-β4 (SCA-β) Family (TC 8.A.17).